Data on one enzyme class from the literature (BRENDA) (part 18 of 26)
Reaction: a 2'-deoxyribonucleoside 5'-triphosphate + DNAn = diphosphate + DNAn+1
Natural substrates and products in Mus musculus: deoxynucleoside triphosphate + DNAn -> diphosphate + DNAn+1 [Weissbach 1981, Lehman 1989, Bambara 1991, Makarova 2008, Masuda 2008]
Substrates and products in Mus musculus: deoxynucleoside triphosphate + DNAn -> diphosphate + DNAn+1 (beta-polymerase can copy a synthetic ribohomopolymer such as (A)n*(dT)12 as well as the corresponding deoxyribohomopolymer (dA)n*(dT)12 or activated DNA, alpha-polymerase utilizes the deoxyribohomopolymer (dA)n*dT12-18 eight times better than (A)n*dT12) [Weissbach 1981]; deoxynucleoside triphosphate + DNAn -> diphosphate + DNAn+1 [Martomo 2008, Kidane 2010, Takakusagi 2010]
Metals and ions in Mus musculus: K+ [Weissbach 1981]; Mg2+ [Weissbach 1981]; Mn2+ [Weissbach 1981]
Activators (+) in Mus musculus: Polymerase alpha accessory factors (overview) [Lehman 1989]; dimethyl sulfoxide (stimulates DNA polymerase alpha and delta, inhibits human DNA polymerase epsilon) [Bambara 1991]; proliferating cell nuclear antigen (PCNA, specific auxiliary factor stimulating DNA polymerase delta) [Bambara 1991]
Inhibitors (-) in Mus musculus: aphidicolin [Weissbach 1981, Lehman 1989]; Dideoxynucleoside 5'-triphosphate [Weissbach 1981]; N-ethylmaleimide [Weissbach 1981, Lehman 1989]; 2-(p-n-Butylanilino)-2'-deoxyadenosine 5'-triphosphate (inhibition of DNA polymerase alpha at 100fold lower concentration than DNA polymerase delta) [Bambara 1991]; aphidicolin (DNA polymerase alpha; DNA polymerase delta; DNA polymerase epsilon) [Bambara 1991]; Carbonyldiphosphonate [Bambara 1991]; Dideoxynucleoside 5'-triphosphate (polymerase epsilon, slightly sensitive) [Bambara 1991]; N2-(p-n-butylphenyl)-2'-deoxyguanosine 5'-triphosphate (inhibition of DNA polymerase alpha at 100fold; lower concentration than DNA polymerase delta) [Bambara 1991]; sulfoglycolipid beta-sulfoquinovosyldiacylglycerol (inhibits the DNA polymerase activity of pol lambda by binding to the Met1-Arg95 region and inhibiting its nuclear transit) [Takakusagi 2010]
Function in Mus musculus: malfunction (class switch recombination is normal in mice deficient for pols theta and eta) [Martomo 2008]; physiological function (pol theta has no major involvement in somatic hypermutation) [Martomo 2008]; malfunction (Pol beta-deficient spermatocytes are defective in meiotic chromosome synapsis and undergo apoptosis during prophase I, Pol beta-deficient seminferous tubules have few germ cells, Pol beta-deficient spermatocytes do not progress through meiosis, Pol beta-deficient mice are fertile) [Kidane 2010]; physiological function (DNA polymerase beta is critical for mouse meiotic synapsis, Pol beta is required at a very early step in the processing of meiotic double-strand breaks, at or before the removal of SPO11 from double-strand break ends and the generation of the 3' single-stranded tails necessary for subsequent strand exchange) [Kidane 2010]; physiological function (DNA polymerase eta is a limiting factor for A:T mutations in immunglobulin genes and contributes to antibody affinity maturation in germinal center B cells) [Masuda 2008]
Localisation in Mus musculus: DNA polymerase beta localizes to the synaptonemal complex during prophase I of meiosis, the enzyme localizes to synapsed axes during zygonema and pachynema, and it associates with the ends of bivalents during late pachynema and diplonema [Kidane 2010]; nucleus [Takakusagi 2010]
Source tissue in Mus musculus: hybridoma cell [Lehman 1989]; brain [Makarova 2008]; heart [Makarova 2008]; kidney [Makarova 2008]; liver [Makarova 2008]; lung [Makarova 2008]; ovary [Makarova 2008]; testis [Makarova 2008]; B-lymphocyte [Martomo 2008, Masuda 2008]; spleen [Martomo 2008]; spermatocyte [Kidane 2010]
Variants in Mus musculus: H329A (mutation has little effect on template-dependent synthesis by Pol l from a paired primer terminus, but it reduces both template-independent and template-dependent synthesis during nonhomologous DNA end joining of intermediates whose 3' ends lack complementary template strand nucleotides) [Moon 2007]
Subunits in Mus musculus: dimer [Weissbach 1981]; subunit structure of DNA polymerase alpha [Lehman 1989]; dimer (1 * 125000 + 1 * 50000, DNA polymerase delta) [Bambara 1991]
Molecular weight in Mus musculus: 50000 Da (1 * 125000 + 1 * 50000, DNA polymerase delta) [Bambara 1991]; 125000 Da (1 * 125000 + 1 * 50000, DNA polymerase delta) [Bambara 1991]; 178000 Da (DNA polymerase delta) [Bambara 1991]
Temperature optimum in Mus musculus: 37 °C [Makarova 2008]
Crystal structure in Mus musculus: microbatch method, sitting-vapor diffusion method. 2.4 A crystal structure of the polymerase domain of murine Pol l bound to gapped DNA with a correct dNTP at the active site [Moon 2007]
Cloning in Mus musculus: expression in Escherichia coli [Moon 2007]; expressed in Escherichia coli BL21(DE3) and Rosetta(DE3) cells [Takakusagi 2010]
Purification in Mus musculus: Ni2+ chelate affinity chromatography and glutathione sepharose affinity chromatography [Takakusagi 2010]
Organism in Mus musculus: mouse strains defective in specialized DNA polymerases are used for studying their function [Fischhaber 2006]
Natural substrates and products in Pyrococcus horikoshii: deoxynucleoside triphosphate + DNAn -> diphosphate + DNAn+1 (the enzyme plays an essential role in DNA replication, repair, and recombination) [Shen 2003]
Substrates and products in Pyrococcus horikoshii: deoxynucleoside triphosphate + DNAn -> diphosphate + DNAn+1 (the functional motif, K253xRxxxD259 (outside known motifs Exo I, II, and III), that is important not only for exonuclease activity but also for polymerizing activity, confirms functional interdependence between the polymerase and exonuclease domains. The short loop region, K253G254R255, probably contributes to binding to DNA substrates) [Zheng 2001]; deoxynucleoside triphosphate + DNAn -> diphosphate + DNAn+1 [Shen 2001]; deoxynucleoside triphosphate + DNAn -> diphosphate + DNAn+1 (the carboxyl-terminal (12551332) of the large subunit (DP2Pho) and two regions, the 201260 and 599622, of the small subunit (DP1Pho) are critical for the complex formation, and probable subunit interaction of PolDPho. The amino-terminal (1300) of DP2Pho is essential for the folding of PolDPho and is likely the oligomerization domain of PolDPho) [Shen 2003]; a 2'-deoxyribonucleoside 5'-triphosphate + DNAn -> diphosphate + DNAn+1 (the yeast two-hybrid system is employed to define regions of intermolecular interaction between small subunit DP1, large subunit DP2, and proliferating cell nuclear antigen PCNA. Intra- and intermolecular interactions between these domains are verified by using surface plasmon resonance) [Tang 2004b]; FEN-1 has both 5'-flap endonuclease and 5'3' exonuclease activities, FEN-1 activity is elevated by the presence of a 1 nucleotide expansion at the 3' end in the upstream primer of substrates called: structures with a 1 nt 3'-flap, which appear to be the most preferable substrates for FEN-1. Serial intermediates with a 1 nt 3'-flap and 5' variable-length flaps are formed by cooperative functioning of Pyrococcus horikoshii FEN-1 with either B or D DNA polymerases [Matsui 2014]
Metals and ions in Pyrococcus horikoshii: Mg2+ (the negative charge and the side-chain length of D259 might play a supporting role in coordinating the conserved Mg2+ to the correct position at the active center in the exonuclease domain) [Zheng 2001]; Mg2+ (optimal magnesium concentration is 17.5 mM) [Shen 2001]
Function in Pyrococcus horikoshii: physiological function (the enzyme plays an essential role in DNA replication, repair, and recombination) [Shen 2003]
Variants in Pyrococcus horikoshii: D259E (moderate decrease of the polymerizing activity) [Zheng 2001]; D259G (moderate decrease of the polymerizing activity) [Zheng 2001]; D259K (the exonuclease activity of the mutant enzyme decreases drastically to 0.58% compared with that of the wild-type DNA polymerase) [Zheng 2001]; D259N (moderate decrease of the polymerizing activity) [Zheng 2001]; K253E (exonuclease activity of mutant increases 2.7fold compared to wild-type activity) [Zheng 2001]; K253E/R255E (exonuclease activity of mutant increases 1.8fold compared to wild-type activity) [Zheng 2001]; R255D (exonuclease activity of mutant increases 2.9fold compared to wild-type activity) [Zheng 2001]; D1122A (loss of polymerization activity) [Shen 2001]; D1122E (mutant enzyme with reduced polymerization activity, polymerization activity is 15% compared to wild-type activity, 3'-5' exonuclease activity remains, the mutant has lower Mg2+ affinity than does the wild-type) [Shen 2001]; D1124A (loss of polymerization activity) [Shen 2001]; D1124E (mutant enzyme with reduced polymerization activity, polymerization activity is 43% compared to wild-type activity,) [Shen 2001]; D1124N (mutant enzyme with reduced polymerization activity, 3'-5' exonuclease activity remains, the mutant has lower Mg2+ affinity than does the wild-type) [Shen 2001]; G1123A (mutant enzyme has 13% of the activity of the wild type enzyme) [Shen 2001]; G1123R (mutant enzyme has 0.8% of the activity of the wild type enzyme) [Shen 2001]; deletion of the COOH-terminal zinc finger region (12891308) does not abolish the subunit interaction. Instead, while the polymerization of the deletion mutants remains, the 3'-5' exonuclease is completely inactivated. Deletion of DP1Pho(1200) increases the exonuclease and DNA binding activities of PolDPho. Adding DP1Pho(1200) to the truncated protein suppresses the elevated exonuclease activity [Shen 2003]
Subunits in Pyrococcus horikoshii: heterotetramer [Shen 2004]; domain function of PolD in oligomerization and interaction with other proteins [Tang 2004a]; heterotetramer (consisting of two large polymerase subunits and two small exonuclease subunits) [Pisa 2007]; heterotetramer (2 * 90000 + 2 * 140000, SDS-PAGE) [Shen 2001]; heterotetramer (heterotetramer L2S2 with two large subunits (DP2) and two small subunits (DP1)) [Tang 2004b]; heterotetramer (heterotetramer consisting of two small subunits (locus name: PH0123) and two large subunits (locus name: PH0121). The large subunits is the catalytic subunit of DNA polymerase, while the small subunits is the catalytic subunit of Mre11-like 3'-5' exonuclease) [Matsui 2011]
Molecular weight in Pyrococcus horikoshii: 90000 Da (2 * 90000 + 2 * 140000, SDS-PAGE) [Shen 2001]; 140000 Da (2 * 90000 + 2 * 140000, SDS-PAGE) [Shen 2001]; 421000 Da (gel filtration) [Shen 2001]; 420000 Da [Matsui 2011]
pH optimum in Pyrococcus horikoshii: 8.5-9 [Shen 2001]
Thermal stability in Pyrococcus horikoshii: 80 °C (60 min, 50% loss of activity) [Shen 2001]
Crystal structure in Pyrococcus horikoshii: hanging-drop vapor-diffusion method at 20°C, the N-terminal (1300) domain structure of the large subunit was determined by X-ray crystallography. The determined structure consists of nine alpha helices and three beta strands. The N-terminal (1100) region plays crucial roles in the folding of the large subunit dimer by connecting the about 50 N-terminal residues with their own catalytic region (7921163) [Pisa 2007]; crystals are grown at 20°C according to the hanging-drop vapor-diffusion method. The N-terminal (1-300) domain structure of the large subunit was determined by X-ray crystallography, although about 50 N-terminal residues are disordered. The determined structure consists of nine alpha helices and three beta strands. The DNA-binding ability of the domain by is identified by SPR measurement. The N-terminal (1-100) region plays crucial roles in the folding of the large subunit dimer by connecting the about 50 N-terminal residues with their own catalytic region (792-1163) [Matsui 2011]
Cloning in Pyrococcus horikoshii: expression in Escherichia coli [Shen 2001, Shen 2003]; expression of proteins from large subunit DP2(1-100), large subunit DP2(792-1163), and small subunit DP1(1-200) [Tang 2004b]
Reaction and mechanism in Tequatrovirus T4: a 2'-deoxyribonucleoside 5'-triphosphate + DNAn = diphosphate + DNAn+1 (mechanism) [Goodman 1998]; a 2'-deoxyribonucleoside 5'-triphosphate + DNAn = diphosphate + DNAn+1 (mechanism of exonuclease activity) [Khare 2002]
Natural substrates and products in Tequatrovirus T4: deoxynucleoside triphosphate + DNAn -> diphosphate + DNAn+1 (phage T4 DNA polymerase is essential for initiation and maintenance of viral DNA replication) [Lehman 1981b]; deoxynucleoside triphosphate + DNAn -> diphosphate + DNAn+1 [Lehman 1974, Khan 1994, Goodman 1998]; deoxynucleoside triphosphate + DNAn -> diphosphate + DNAn+1 (exonuclease activity contributes to the avoidance of alkylation mutations) [Khare 2002]
Substrates and products in Tequatrovirus T4: deoxynucleoside triphosphate + DNAn -> diphosphate + DNAn+1 (nicked duplex is no substrate of phage T4-induced DNA polymerase) [Lehman 1981b]; deoxynucleoside triphosphate + DNAn -> diphosphate + DNAn+1 (catalyzes DNA-template-directed extension of the 3'-end of a DNA strand by one nucleotide at a time, cannot initiate a chain de novo, requires a primer which may be DNA or RNA) [Lehman 1981b]; deoxynucleoside triphosphate + DNAn -> diphosphate + DNAn+1 (exonuclease 3'--5', phage T4-induced DNA polymerase) [Lehman 1981b, Goodman 1998]; deoxynucleoside triphosphate + DNAn -> diphosphate + DNAn+1 (primed single strands) [Lehman 1981b]; deoxynucleoside triphosphate + DNAn -> diphosphate + DNAn+1 (template specificity) [Lehman 1974]; deoxynucleoside triphosphate + DNAn -> diphosphate + DNAn+1 (preferentially removes purines opposite an abasic site) [Khare 2002]; deoxynucleoside triphosphate + DNAn -> diphosphate + DNAn+1 (exonuclease 3'--5' activity) [Khare 2002]; deoxynucleoside triphosphate + DNAn -> diphosphate + DNAn+1 (exonuclease activity utilizes both, ssDNA and melted dsDNA templates, mismatched basepair is preferred over a correct basepair, removes an incorrect base incorporated opposite a template lesion) [Khare 2002]; deoxynucleoside triphosphate + DNAn -> diphosphate + DNAn+1 (bacteriohage T4 and bacteriophage RB69 replicative DNA polymerases exhibit differing abilities to form various base pairs. Formation of Watson-Crick base pairs occurs at similar rates between the two proteins but the incoming nucleotides are bound less tightly by RB69 DNA polymerase. Incorporation of an A opposite furan by T4 DNA polymerase is more rapid than for RB69 DNA polymerase with the two proteins having similar binding constants for the incoming dATP. An A:C mismatch is formed almost equally well by both proteins, while a significant difference exists when a T:T mismatch is formed) [Hogg 2006]; deoxynucleoside triphosphate + DNAn -> diphosphate + DNAn+1 (T4 DNA polymerase can remove two incorrect nucleotides under single turnover conditions, which includes presumed exonuclease-to-polymerase and polymerase-to-exonuclease active site switching steps and proofreading reactions that initiate in the polymerase active center are not intrinsically processive) [Fidalgo da Silva 2007]; deoxynucleoside triphosphate + DNAn -> diphosphate + DNAn+1 [Naganuma 2008, Nishida 2008a, Takahashi 2008, Berdis 2009]
Metals and ions in Tequatrovirus T4: Mg2+ (divalent cation required, Mg2+ or Mn2+) [Lehman 1981b, Lehman 1974]; Mg2+ (optimal concentration: 6 mM) [Lehman 1981b, Lehman 1974]; Mn2+ (optimal concentration: 0.1 mM) [Lehman 1981b, Lehman 1974]; Mn2+ (25% of the activity with Mg2+) [Lehman 1981b, Lehman 1974]; Mn2+ (divalent cation required, Mn2+ or Mg2+) [Lehman 1981b, Lehman 1974]
Activators (+) in Tequatrovirus T4: Polyethylene glycol (410% of PEG 4000 or PEG 8000 can enhance the activity) [Sasaki 2006]
Inhibitors (-) in Tequatrovirus T4: N-ethylmaleimide (great sensitivity of phage-induced enzyme, relative insensitivity of pol I) [Lehman 1981b]; 4-hydroxymercuribenzoate (95% inhibition at 0.4 mM) [Lehman 1974]; Salt (optimal activity in presence of total salt concentration of approximately 0.1 M, 97% inhibition at 0.3 M) [Lehman 1974]; 16-oxoaphidicholin [Khan 1994]; 2-(p-n-Butylanilino)-2'-deoxyadenosine 5'-triphosphate (phage T4 enzyme inhibited with lower sensitivity than other members of the B family DNA polymerases) [Khan 1994]; 3-epiaphidicholine [Khan 1994]; aphidicolin (phage T4 enzyme inhibited with lower sensitivity than other members of the B family DNA polymerases) [Khan 1994]; Carbonyldiphosphonate [Khan 1994]; diphosphate (analogs, phage T4 enzyme inhibited with lower sensitivity than other members of the B family DNA polymerases) [Khan 1994]; inhibitor analysis of bacteriophage T4 DNA polymerase [Khan 1994]; N2-(p-n-butylphenyl)-2'-deoxyguanosine 5'-triphosphate (mechanism depends upon assay conditions, reversible competitive inhibition predominates) [Khan 1994]; not inhibited by 1-deoxyrubralactone and talaroflavone [Naganuma 2008]; DNA polymerase is not inhibited by diallyl trisulfide, diallyl tetrasulfide, and diallyl pentasulfide [Nishida 2008a]; pyranicin [Takahashi 2008]
Ki in Tequatrovirus T4: 0.00054 mM for 2-(p-n-Butylanilino)-2'-deoxyadenosine 5'-triphosphate (pH 7.5, 30°C) [Khan 1994]; 0.00082 mM for N2-(p-n-butylphenyl)-2'-deoxyguanosine 5'-triphosphate (pH 7.5, 30°C) [Khan 1994]
IC50 in Tequatrovirus T4: 0.2 mM for pyranicin (IC50 above 0.2 mM, DNA polymerase I, in 50 mM Tris-HCl (pH 7.5), 1 mM dithiothreitol, 50% (v/v) glycerol, 0.1 mM EDTA, at 37°C) [Takahashi 2008]
Specific activity in Tequatrovirus T4: 1.033 µmol/min/mg [Lehman 1974]
Variants in Tequatrovirus T4: D112A/E114A (the mutant T4 DNA polymerases is defective in 3'-5' exonuclease activity and has a 1000fold increase in the development of spontaneous mutations compared to wild type polymerase) [Berdis 2009]; D219A (the mutant T4 DNA polymerases is defective in 3'-5' exonuclease activity and has a 1000fold increase in the development of spontaneous mutations compared to wild type polymerase) [Berdis 2009]; D324A (the mutant T4 DNA polymerases is defective in 3'-5' exonuclease activity and has a 1000fold increase in the development of spontaneous mutations compared to wild type polymerase, the exonuclease activity of the D324A mutant is 100000-fold lower than wild type polymerase) [Berdis 2009]
Subunits in Tequatrovirus T4: monomer (1 * 114000) [Lehman 1981b, Lehman 1974]
Molecular weight in Tequatrovirus T4: 114000 Da [Lehman 1981b, Lehman 1974]
pH optimum in Tequatrovirus T4: 8-9 [Lehman 1974]
pH range in Tequatrovirus T4: 7.5-9.7 (about 50% of activity maximum at pH 7.5 and pH 9.7) [Lehman 1981b, Lehman 1974]
Purification in Tequatrovirus T4: Escherichia coli infected with [Lehman 1981b, Lehman 1974]
Reaction and mechanism in Mammalia: a 2'-deoxyribonucleoside 5'-triphosphate + DNAn = diphosphate + DNAn+1 (mechanism) [Wang 1991]
Natural substrates and products in Mammalia: deoxynucleoside triphosphate + DNAn -> diphosphate + DNAn+1 (overview: physiological roles in replication and in DNA repair synthesis) [Wang 1991]; deoxynucleoside triphosphate + DNAn -> diphosphate + DNAn+1 (DNA polymerase gamma: required for mitochondrial DNA replication but encoded in the nucleus) [Wang 1991]; deoxynucleoside triphosphate + DNAn -> diphosphate + DNAn+1 [Weissbach 1981, Lehman 1989, Bambara 1991, Murakami-Murofushi 1992, Shioda 1994, Scovassi 1980, Sun 1998]; deoxynucleoside triphosphate + DNAn -> diphosphate + DNAn+1 (overview: functional role of mammalian DNA polymerases) [Weissbach 1979]
Substrates and products in Mammalia: deoxynucleoside triphosphate + DNAn -> diphosphate + DNAn+1 (DNA substrate: gapped duplex or single-stranded 5'-ends smaller than 100 nucleotides, pol I, pol II and pol III) [Wang 1991]; deoxynucleoside triphosphate + DNAn -> diphosphate + DNAn+1 (beta-polymerase can copy a synthetic ribohomopolymer such as (A)n*(dT)12 as well as the corresponding deoxyribohomopolymer (dA)n*(dT)12 or activated DNA, alpha-polymerase utilizes the deoxyribohomopolymer (dA)n*dT12-18 eight times better than (A)n*dT12) [Weissbach 1981]; deoxynucleoside triphosphate + DNAn -> diphosphate + DNAn+1 [Weissbach 1979]
Metals and ions in Mammalia: Mg2+ [Wang 1991]; K+ (100-200 mM KCl, stimulates Novikoff hepatoma DNA polymerase beta 2fold) [Weissbach 1981]; Mg2+ (stimulates at 5-10 mM, polymerase beta) [Weissbach 1981]; Mn2+ (optimal concentration: 1 mM, DNA polymerase beta) [Weissbach 1981]; Mn2+ (activates DNA polymerase beta) [Weissbach 1981]; Na+ (50 mM stimulates DNA polymerase beta 2fold) [Weissbach 1981]
Activators (+) in Mammalia: proliferating cell nuclear antigen (PCNA, specific auxiliary factor stimulating DNA polymerase delta) [Wang 1991, Bambara 1991]; Replication factor A (RF-A, multisubunit single-stranded DNA-binding protein, functions as an auxiliary protein for both polymerases alpha and delta, required for initiation and elongation stages of in vitro SV40 DNA replication) [Wang 1991]; Replication factor C (RF-C, multisubunit protein complex with primer/template binding and DNA-dependent ATPase activity, has a profound effect on leading-strand DNA synthesis) [Wang 1991]; Polymerase alpha accessory factors (overview) [Lehman 1989]; dimethyl sulfoxide (stimulates DNA polymerase alpha and delta, inhibits human DNA polymerase epsilon) [Bambara 1991]
Inhibitors (-) in Mammalia: 2-(p-n-Butylanilino)-2'-deoxyadenosine 5'-triphosphate (DNA polymerase alpha) [Wang 1991]; aphidicolin (DNA polymerase alpha; DNA polymerase delta; DNA polymerase epsilon) [Wang 1991, Bambara 1991]; Carbonyldiphosphonate (DNA polymerase delta; no inhibition of polymerase alpha) [Wang 1991]; Dideoxynucleoside 5'-triphosphate (DNA polymerase beta) [Wang 1991]; no inhibition by dideoxynucleoside 5'-triphosphate; no inhibition of DNA polymerase beta and gamma by aphidicolin; no inhibition of DNA polymerase beta by N-ethylmaleimide; no inhibition of DNA polymerase beta, gamma, delta, epsilon by 2-(p-n-butylanilino)-2'-deoxyadenosine 5'-triphosphate; no inhibition of polymerase alpha and delta by dideoxynucleoside 5'-triphosphate [Wang 1991]; N-ethylmaleimide (DNA polymerase alpha, gamma, delta) [Wang 1991]; aphidicolin [Weissbach 1981, Lehman 1989, Weissbach 1979]; Dideoxynucleoside 5'-triphosphate [Weissbach 1981]; diphosphate (DNA polymerase beta) [Weissbach 1981]; iodoacetate (DNA polymerase beta) [Weissbach 1981]; N-ethylmaleimide [Weissbach 1981, Lehman 1989]; phosphate (DNA polymerase beta) [Weissbach 1981]; 2-(p-n-Butylanilino)-2'-deoxyadenosine 5'-triphosphate (inhibition of DNA polymerase alpha at 100fold lower concentration than DNA polymerase delta) [Bambara 1991]; Carbonyldiphosphonate [Bambara 1991]; Dideoxynucleoside 5'-triphosphate (polymerase epsilon, slightly sensitive) [Bambara 1991]; N2-(p-n-butylphenyl)-2'-deoxyguanosine 5'-triphosphate (inhibition of DNA polymerase alpha at 100fold; lower concentration than DNA polymerase delta) [Bambara 1991]; no inhibition of DNA polymerase beta or gamma from various eukaryotic species, DNA polymerase I from E. coli by lysophosphatidic acid [Murakami-Murofushi 1992]; Halenaquinol sulfate (potential inhibitor of DNA polymerase alpha and epsilon, less effective against Escherichia coli DNA polymerase) [Shioda 1994]; bakuchiol (inhibition of polymerase epsilon) [Sun 1998]
Localisation in Mammalia: nucleus (DNA polymerase beta) [Weissbach 1981]
Subunits in Mammalia: DNA polymerase alpha is composed of: 1. a cluster of related high-molecular-weight polypeptides predominantly of 165000-180000 MW containing the catalytic function, 2. a polypeptide of 70000 MW with unknown catalytic function, 3. two polypeptides of 55000-60000 and 48000-49000 associated with primase activity [Wang 1991]; subunit structure of DNA polymerase alpha [Lehman 1989]
Molecular weight in Mammalia: 40000 Da (vertebrates, DNA polymerase beta) [Wang 1991]; 31000 Da (DNA polymerase beta) [Weissbach 1981]; 30000-50000 Da (polymerase beta) [Scovassi 1980]; 130000-280000 Da (polymerase alpha) [Scovassi 1980]; 150000-300000 Da (polymerase gamma and mitochondrial polymerase) [Scovassi 1980]; 190000 Da (polymerase delta) [Scovassi 1980]

Enzyme: EC 2.7.7.7: DNA-directed DNA polymerase.
Protein in Mus musculus: studied in [Weissbach 1981, Lehman 1989, Bambara 1991, Fischhaber 2006, Moon 2007, Makarova 2008, Martomo 2008, Kidane 2010, Masuda 2008, Takakusagi 2010]
Names used in Mus musculus: DNA polymerase mu [Moon 2007]; DNA polymerase iota [Makarova 2008]; pol iota [Makarova 2008]; DNA polymerase eta [Martomo 2008, Masuda 2008]; DNA polymerase theta [Martomo 2008]; Pol eta [Martomo 2008]; Pol theta [Martomo 2008]; DNA polymerase beta [Kidane 2010]; pol beta (has both polymerase and deoxyribose phosphate lyase activities) [Kidane 2010]; PolH [Masuda 2008]; DNA polymerase lambda [Takakusagi 2010]; Pol lambda [Takakusagi 2010]
Protein in Pyrococcus horikoshii: studied in [Shen 2004, Tang 2004a, Shen 2003]; pol (O59610) [Zheng 2001]; polC (O57861) [Pisa 2007]; polB (O57863), polC (O57861) (O57863: small subunit, O57861: large subunit) [Shen 2001]; polB (O57863), polC (O57861) (O57863: DNA polymerase II small subunit, gene name polB, ordered locus name: PH0123, O57861: DNA polymerase II large subunit, gene name polC, ordered locus name: PH0121) [Tang 2004b, Matsui 2014, Matsui 2011]
Names used in Pyrococcus horikoshii: polD [Shen 2004, Tang 2004b, Matsui 2011]; DNA polymerase D [Tang 2004a, Tang 2004b]; PhoPolD [Tang 2004a]; DNA polymerase I [Zheng 2001]; DP1Pho (small subunit) [Shen 2001]; DP2Pho (large subunit) [Shen 2001]; PH0121 (gene name, large subunit) [Shen 2001]; PH0123 (gene name, small subunit) [Shen 2001]; PolDPho [Shen 2001, Shen 2003]; PH0121 (ordered locus name of DNA polymerase II large subunit) [Tang 2004b]; PH0123 (ordered locus name of DNA polymerase II small subunit) [Tang 2004b]; DNA polymerases D [Matsui 2014]; phPol D [Matsui 2014]; hoPolD [Matsui 2011]; PH0121 (locus name of DNA polymerase II large subunit) [Matsui 2011]; PH0123 (locus name of DNA polymerase II small subunit) [Matsui 2011]
Protein in Tequatrovirus T4: Escherichia coli infected with [Lehman 1981b, Lehman 1974, Khan 1994]; mutator and antimutator strains [Goodman 1998]; studied in [Khare 2002, Sasaki 2006, Fidalgo da Silva 2007, Naganuma 2008, Nishida 2008a, Takahashi 2008, Berdis 2009]; 43 (P04415) [Hogg 2006]
Names used in Tequatrovirus T4: T4 DNA polymerase [Sasaki 2006]; DNA polymerase [Naganuma 2008, Nishida 2008a, Berdis 2009]; Pol [Naganuma 2008, Nishida 2008a, Berdis 2009]; DNA polymerase I [Takahashi 2008]; Pol I [Takahashi 2008]
Protein in Mammalia: studied in [Wang 1991, Weissbach 1981, Lehman 1989, Bambara 1991, Weissbach 1979, Murakami-Murofushi 1992, Shioda 1994, Scovassi 1980, Sun 1998]

References:
[Wang 1991] Wang, T.S.F. Eukaryotic DNA polymerases (1991), Annu. Rev. Biochem., 60, 513-552.
[Lehman 1981b] Lehman, R. T-phage polymerases (1981), The Enzymes,3rd Ed. (Boyer,P. D. ,ed. ), 14, 51-65.
[Weissbach 1981] Weissbach, A. Cellular and viral-induced eukaryotic polymerases (1981), The Enzymes,3rd Ed. (Boyer,P. D. ,ed. ), 14, 67-86.
[Lehman 1974] Lehman, I.R. T4 DNA polymerase (1974), Methods Enzymol., 29, 46-53.
[Lehman 1989] Lehman, I.R.; Karguni, L.S. DNA polymerase alpha (1989), J. Biol. Chem., 264, 4265-4268.
[Bambara 1991] Bambara, R.A.; Jessee, C.B. Properties of DNA polymerases delta and epsilon, and their roles in eukaryotic DNA replication (1991), Biochim. Biophys. Acta, 1088, 11-24.
[Weissbach 1979] Weissbach, A. The functional roles of mammalian DNA polymerase (1979), Arch. Biochem. Biophys., 198, 386-396.
[Khan 1994] Khan, N.N.; Reha-Krantz, L.J.; Wright, G.E. Analysis of inhibitors of bacteriophage T4 DNA polymerase (1994), Nucleic Acids Res., 22, 232-237.
[Murakami-Murofushi 1992] Murakami-Murofushi, K.; Shioda, M.; Kaji, K.; Yoshida, S.; Murofushi, H. Inhibition of eukaryotic DNA polymerase alpha with a novel lysophosphatidic acid (PHYLPA) isolated from myxoamoebae of Physarum polycephalum (1992), J. Biol. Chem., 267, 21512-21517.
[Shioda 1994] Shioda, M.; Kano, K.; Kobayashi, M.; Kitagawa, I.; Shoji, M.; Yoshida, S.; Ikegami, S. Differential inhibition of eukaryotic DNA polymerases by halenaquinol sulfate, a p-hydroquinone sulfate obtained from a marine sponge (1994), FEBS Lett., 350, 249-252.
[Scovassi 1980] Scovassi, A.I.; Plevani, P.; Bertazzoni, U. Eukaryotic DNA polymerases (1980), Trends Biochem. Sci., 1980, 335-337.
[Goodman 1998] Goodman, M.F.; Fygenson, D.K. DNA polymerase fidelity: from genetics toward a biochemical understanding (1998), Genetics, 148, 1475-1482.
[Khare 2002] Khare, V.; Eckert, K.A. The proofreading 3'->5' exonuclease activity of DNA polymerases: a kinetic barrier to translesion DNA synthesis (2002), Mutat. Res., 510, 45-54.
[Sun 1998] Sun, N.J.; Woo, S.H.; Cassady, J.M.; Snapka, R.M. DNA polymerase and topoisomerase II inhibitors from Psoralea corylifolia (1998), J. Nat. Prod., 61, 362-366.
[Sasaki 2006] Sasaki, Y.; Miyoshi, D.; Sugimoto, N. Effect of molecular crowding on DNA polymerase activity (2006), Biotechnol. J., 1, 440-446.
[Fischhaber 2006] Fischhaber, P.L.; McDaniel, L.D.; Friedberg, E.C. DNA polymerases for translesion DNA synthesis: enzyme purification and mouse models for studying their function (2006), Methods Enzymol., 408, 355-378.
[Moon 2007] Moon, A.F.; Garcia-Diaz, M.; Bebenek, K.; Davis, B.J.; Zhong, X.; Ramsden, D.A.; Kunkel, T.A.; Pedersen, L.C. Structural insight into the substrate specificity of DNA polymerase mu (2007), Nat. Struct. Mol. Biol., 14, 45-53.
[Hogg 2006] Hogg, M.; Cooper, W.; Reha-Krantz, L.; Wallace, S.S. Kinetics of error generation in homologous B-family DNA polymerases (2006), Nucleic Acids Res., 34, 2528-2535.
[Fidalgo da Silva 2007] Fidalgo da Silva, E.; Reha-Krantz, L.J. DNA polymerase proofreading: active site switching catalyzed by the bacteriophage T4 DNA polymerase (2007), Nucleic Acids Res., 35, 5452-5463.
[Naganuma 2008] Naganuma, M.; Nishida, M.; Kuramochi, K.; Sugawara, F.; Yoshida, H.; Mizushina, Y. 1-deoxyrubralactone, a novel specific inhibitor of families X and Y of eukaryotic DNA polymerases from a fungal strain derived from sea algae (2008), Bioorg. Med. Chem., 16, 2939-2944.
[Nishida 2008a] Nishida, M.; Hada, T.; Kuramochi, K.; Yoshida, H.; Yonezawa, Y.; Kuriyama, I.; Sugawara, F.; Yoshida, H.; Mizushina, Y. Diallyl sulfides: Selective inhibitors of family X DNA polymerases from garlic (Allium sativum L.) (2008), Food Chem., 108, 551-560.
[Takahashi 2008] Takahashi, S.; Yonezawa, Y.; Kubota, A.; Ogawa, N.; Maeda, K.; Koshino, H.; Nakata, T.; Yoshida, H.; Mizushina, Y. Pyranicin, a non-classical annonaceous acetogenin, is a potent inhibitor of DNA polymerase, topoisomerase and human cancer cell growth (2008), Int. J. Oncol., 32, 451-458.
[Makarova 2008] Makarova, A.V.; Tarantul, V.Z.; Gening, L.V. Evolution of DNA polymerase iota structure and function in eukaryotes (2008), Biochemistry, 73, 346-352.
[Berdis 2009] Berdis, A. Mechanisms of DNA polymerases (2009), Chem. Rev., 109, 2862-2879.
[Martomo 2008] Martomo, S.A.; Saribasak, H.; Yokoi, M.; Hanaoka, F.; Gearhart, P.J. Reevaluation of the role of DNA polymerase theta in somatic hypermutation of immunoglobulin genes (2008), DNA Repair, 7, 1603-1608.
[Kidane 2010] Kidane, D.; Jonason, A.S.; Gorton, T.S.; Mihaylov, I.; Pan, J.; Keeney, S.; de Rooij, D.G.; Ashley, T.; Keh, A.; Liu, Y.; Banerjee, U.; Zelterman, D.; Sweasy, J.B. DNA polymerase beta is critical for mouse meiotic synapsis (2010), EMBO J., 29, 410-423.
[Masuda 2008] Masuda, K.; Ouchida, R.; Yokoi, M.; Hanaoka, F.; Azuma, T.; Wang, J.Y. DNA polymerase eta is a limiting factor for A:T mutations in Ig genes and contributes to antibody affinity maturation (2008), Eur. J. Immunol., 38, 2796-2805.
[Takakusagi 2010] Takakusagi, K.; Takakusagi, Y.; Ohta, K.; Aoki, S.; Sugawara, F.; Sakaguchi, K. A sulfoglycolipid beta-sulfoquinovosyldiacylglycerol (betaSQDG) binds to Met1-Arg95 region of murine DNA polymerase lambda (Mmpol lambda) and inhibits its nuclear transit (2010), Protein Eng. Des. Sel., 23, 51-60.
[Shen 2004] Shen, Y.; Tang, X.F.; Matsui, E.; Matsui, I. Subunit interaction and regulation of activity through terminal domains of the family D DNA polymerase from Pyrococcus horikoshii (2004), Biochem. Soc. Trans., 32, 245-249.
[Tang 2004a] Tang, X.F.; Shen, Y.; Matsui, E.; Matsui, I. Domain topology of the DNA polymerase D complex from a hyperthermophilic archaeon Pyrococcus horikoshii (2004), Biochemistry, 43, 11818-11827.
[Zheng 2001] Zheng, R.; Matsui, E.; Shen, Y.; Musti, K.V.; Feng, Y.; Darnis, S.; Kawarabayasi, Y.; Kikuchi, H.; Harata, K.; Matsui, I. The novel function of a short region K253xRxxxD259 conserved in the exonuclease domain of hyperthermostable DNA polymerase I from Pyrococcus horikoshii (2001), Extremophiles, 5, 111-117.
[Pisa 2007] Pisa, K.Y.; Huber, H.; Thomm, M.; Mueller, V. A sodium ion-dependent A1AO ATP synthase from the hyperthermophilic archaeon Pyrococcus furiosus (2007), FEBS J., 274, 3928-3938.
[Shen 2001] Shen, Y.; Musti, K.; Hiramoto, M.; Kikuchi, H.; Kawarabayashi, Y.; Matsui, I. Invariant Asp-1122 and Asp-1124 are essential residues for polymerization catalysis of family D DNA polymerase from Pyrococcus horikoshii (2001), J. Biol. Chem., 276, 27376-27383.
[Shen 2003] Shen, Y.; Tang, X.F.; Matsui, I. Subunit interaction and regulation of activity through terminal domains of the family D DNA polymerase from Pyrococcus horikoshii (2003), J. Biol. Chem., 278, 21247-21257.
[Tang 2004b] Tang, X.; Shen, Y.; Matsui, E.; Matsui, I. Domain topology of the DNA polymerase D complex from a hyperthermophilic archaeon Pyrococcus horikoshii (2004), Biochemistry, 43, 11818-11827 .
[Matsui 2014] Matsui, E.; Urushibata, Y.; Abe, J.; Matsui, I. Serial intermediates with a 1 nt 3'-flap and 5' variable-length flaps are formed by cooperative functioning of Pyrococcus horikoshii FEN-1 with either B or D DNA polymerases (2014), Extremophiles, 18, 415-427 .
[Matsui 2011] Matsui, I.; Urushibata, Y.; Shen, Y.; Matsui, E.; Yokoyama, H. Novel structure of an N-terminal domain that is crucial for the dimeric assembly and DNA-binding of an archaeal DNA polymerase D large subunit from Pyrococcus horikoshii (2011), FEBS Lett., 585, 452-458 .